RHEA:69611: kojibiose hydrolase

Enzyme classification: EC 3.2.1.216, kojibiose hydrolase
Equation: kojibiose + H2O = beta-D-glucose + D-glucose
Left side:
- kojibiose [α-D-Glcp-(1→2)-D-Glcp]: CHEBI:142460; formula C12H22O11, charge 0; SMILES OC[C@H]1O[C@H](O[C@H]2C(O)O[C@H](CO)[C@@H](O)[C@@H]2O)[C@H](O)[C@@H](O)[C@@H]1O
- H2O [water]: CHEBI:15377; formula H2O, charge 0; SMILES O
Right side:
- beta-D-glucose [β-D-glucose]: CHEBI:15903; formula C6H12O6, charge 0; SMILES OC[C@H]1O[C@@H](O)[C@H](O)[C@@H](O)[C@@H]1O
- D-glucose [D-glucopyranose]: CHEBI:4167; formula C6H12O6, charge 0; SMILES OC[C@H]1OC(O)[C@H](O)[C@@H](O)[C@@H]1O
Reaction SMILES (left to right): OC[C@H]1O[C@H](O[C@H]2C(O)O[C@H](CO)[C@@H](O)[C@@H]2O)[C@H](O)[C@@H](O)[C@@H]1O.[H]O[H]>>OC[C@H]1O[C@@H](O)[C@H](O)[C@@H](O)[C@@H]1O.OC[C@H]1OC(O)[C@H](O)[C@@H](O)[C@@H]1O
Status: approved, chemically balanced.
Cross-references: MetaCyc RXN-22644

Enzymes curated in Swiss-Prot (2 proteins, 2 organisms):
- Flavobacterium johnsoniae (strain ATCC 17061 / DSM 2064 / JCM 8514 / BCRC 14874 / CCUG 350202 / NBRC 14942 / NCIMB 11054 / UW101) (Cytophaga johnsonae): Fjoh_4428, Kojibiose hydrolase (A5FBJ5; experimental; PMID:34728215)
- Mucilaginibacter mallensis: SAMN05216490_2434, Kojibiose hydrolase (A0A1H1XG33; experimental; PMID:34684901)

Literature: PMID:34684901, PMID:34728215
